# D-Lysine
KEGG compound C00739
Also called: D-2,6-Diaminohexanoic acid

## Properties
  Formula: C6H14N2O2
  Exact mass: 146.1055
  Mol weight: 146.19

## Reactions
  L-Lysine <=> D-Lysine (R00460, EC 5.1.1.10, 5.1.1.5)
  D-Lysine + 2-Oxo acid <=> 6-Amino-2-oxohexanoate + D-Amino acid (R02851, EC 2.6.1.21)
  D-Lysine <=> (2R,5S)-2,5-Diaminohexanoate (R02852, EC 5.4.3.3)
  ATP + UDP-N-acetylmuramoyl-L-alanyl-D-glutamate + D-Lysine <=> ADP + Orthophosphate + N6-(UDP-N-acetyl-alpha-D-muramoyl-L-alanyl-gamma-D-glutamyl)-D-lysine (R09596, EC 6.3.2.37)
  D-Lysine <=> Cadaverine + CO2 (R12305, EC 4.1.1.116)
  D-Lysine <=> 6-Amino-2-oxohexanoate (R13034)

## Pathways
  Lysine degradation (map00310)
  D-Amino acid metabolism (map00470)
  Metabolic pathways (map01100)
  Microbial metabolism in diverse environments (map01120)

## Modules
  Lysine degradation, bacteria, L-lysine => D-lysine => succinate (M00960)

## Classification
  Compounds with biological roles > Peptides > Amino acids > Other amino acids

## Cross-references
  CAS: 923-27-3
  PubChem: 4002
  ChEBI: 16855
  PDB-CCD: DLY[PDBj]
  J-GLOBAL: J9.203G
